A drug

Properties
- Formula: C6440H9960N1708O2000S50
- Exact mass: 144823.6205
- Mol weight: 144913.58
- Type: Peptide Monoclonal antibody
- Sequence: (Heavy chain) EVQLVQSGAE VKKPGESLKI SCKGSGYSFT SYWIGWVRQM PGKGLEWMGI IYPGDADARY SPSFQGQVTI SADKSISTAY LQWSSLKASD TAMYFCARRR QGIFGDALDF WGQGTLVTVS SASTKGPSVF PLAPSSKSTS GGTAALGCLV KDYFPEPVTV SWNSGALTSG VHTFPAVLQS SGLYSLSSVV TVPSSSLGTQ TYICNVNHKP SNTKVDKKVE PKSCDKTHTC PPCPAPELLG GPSVFLFPPK PKDTLMISRT PEVTCVVVDV SHEDPEVKFN WYVDGVEVHN AKTKPCEEQY GSTYRCVSVL TVLHQDWLNG KEYKCKVSNK ALPAPIEKTI SKAKGQPREP QVYTLPPSRE EMTKNQVSLT CLVKGFYPSD IAVEWESNGQ PENNYKTTPP VLDSDGSFFL YSKLTVDKSR WQQGNVFSCS VMHEALHNHY TQKSLSLSPG K (Light chain) EIVMTQSPAT LSVSPGERAT LSCRASQSVS SNLAWFQQKP GQAPRLLIYG ASTRATGIPA RFSGSGSGTE FTLTISSLQP EDFAVYYCLQ DNNFPPTFGQ GTKVDIKRTV AAPSVFIFPP SDEQLKSGTA SVVCLLNNFY PREAKVQWKV DNALQSGNSQ ESVTEQDSKD STYSLSSTLT LSKADYEKHK VYACEVTHQG LSSPVTKSFN RGEC (Disulfide bridge: H22-H96, H148-H204, H224-L214, H230-H'230, H233-H'233, H265-H325, H296-H306, H371-H429, H'22-H'96, H'148-H'204, H'224-L'214, H'265-H'325, H'296-H'325, H'371-H'429, L23-L88, L134-L194, L'23-L'88, L'134-L'194)

Efficacy
- Neuroprotectant

Targets
- TREM2

Pathways of the targets
- Osteoclast differentiation (hsa04380)

This drug is Iluzanebart (USAN/INN).
KEGG drug D12996

Classification
- Target-based classification of drugs > Not elsewhere classified > Organismal systems > Nervous system > TREM2

Comment
- Treatment of adult-onset leukoencephalopathy with axonal spheroids and pigmented glia

Cross-references
- CAS: 2733621-19-5
- PubChem: 504099512
